Pathway figure: The Actin Cytoskeleton via Rho GTPase Signalling in Dictyostelium and Mammalian Cells: A Parallel Slalom
Paper: Regulation of the Actin Cytoskeleton via Rho GTPase Signalling in Dictyostelium and Mammalian Cells: A Parallel Slalom. Vedrana Filić, et al. Cells. 2021 Jul;10(7):1592. PMC8305917, F3
Text mining of the figure suggests these Homo sapiens genes: RHOA, IQGAP1, RAC1

Caption: Parallel presentation of major signalling pathways starting from RacE in Dictyostelium (yellow) and RhoA in mammals (blue) and converging onto the actin cytoskeleton regulation. (A) Activation of the DRF-mediated actin polymerization. (B) Assembly of the actomyosin filaments and activation of their contractility. (C) Activation of the mTORC2—AKT signalling pathway. The common elements shared by Dictyostelium and mammals are shown in green. The default active state of small GTPases is GTP-loaded, except when shown otherwise. Red encircled “P” indicates phosphorylated proteins.
